Organism: Mus musculus
Source: iPTMnet
Note: the organism is that of the substrates

Substrates (phosphorylation sites) (2):
- Mapk3 (mitogen-activated protein kinase 3): T203 (UniProt); Y205 (UniProt); PMID 17947660
- Mapk1 (mitogen-activated protein kinase 1): T183 (UniProt); Y185 (UniProt); PMID 17242355

Enzyme: MAP2K2
